Text mining of the figure suggests these Homo sapiens genes: SUCLG2, GNB1, GNB2, GNB3, GNB4, GNB5, SUCLG1, GNAO1, GNAI1, GNAI2, GNAI3, GNAT1, GNAT2, GNAT3, GNAZ, GNAS, GNAL, GNAQ, GNA11, GNA14, GNA15, GNA12, GNA13, PPP1R1B, PRKAR1A, PRKAR1B, PRKAR2A, PRKAR2B, PRKACA, PRKACB, PRKACG, PPA1, NPY4R, NPY4R2, GSK3A, GSK3B, PTPA, AKT1, AKT2, AKT3

Caption: A representation of the DAD2 receptor signaling pathway. Note the pathway highlighted in red, which includes beta-arrestin-2 (βA-2) and phosphorylated-AKT (p-AKT) that are part of the G-protein independent signaling pathway of this receptor.
Paper: Transgenerational evidence of increases in dopamine D2 receptor sensitivity in rodents: Impact on sensorimotor gating, the behavioral response to nicotine and BDNF. Wesley Drew Gill, et al. J Psychopharmacol. ;35(10):1188-1203. PMC9169618, F1
Pathway figure: Transgenerational evidence of increases in dopamine D2 receptor sensitivity in rodents: Impact on sensorimotor gating, the behavioral response to nicotine and BDNF
